Pathway figure: Ingenuity Pathway Analysis (Ingenuity Systems, Inc., Redwood City, CA) of endothelial gene expression
Paper: Endothelial Heterogeneity Associated with Regional Athero-Susceptibility and Adaptation to Disturbed Blood Flow in Vivo. Peter F. Davies, et al. Semin Thromb Hemost. ;36(3):10.1055/s-0030-1253449. PMC3817717, Figure 2
Automatic matches of the figure's words to Homo sapiens gene names (unchecked): DNAJC13, SEC61A1, EPHA4, SIRPA, STAR, ERN1, SERPINI1, CALR, XBP1, EPHA2, CDK9, TMOD2, BIRC2, ERAP1, DNAJC10, ADIPOQ, CEBPA, PACRG, TRAF6, IKBKE, HIF1A, MYC, GSN, DBN1, PLAT, SERPINB6, HNRNPK, HNRNPM, SMAD1, ADM, PLG, MBD1, LTBP1, FBLN2, SYNCRIP, WAS, ARHGAP1, TFDP1, PPID, TP53BP2, ATP6V0C, MAOB, RHOA, ARHGAP8, PPP1CA, TPM1, SERTAD1, EHMT2, SP1, TPM3, HBP1, JUN, ATM, FGF2, AP1B1, DHPS, THAP7, NAB2

Caption: Ingenuity Pathway Analysis (Ingenuity Systems, Inc., Redwood City, CA) of endothelial gene expression. Following microarray analyses, a data set containing gene identifiers with corresponding expression values and False Discovery Rakes were analyzed using Ingenuity Pathway Analysis. Networks of these focus genes were then algorithmically generated based on their connectivity. Only direct interactions of gene–protein and protein–protein were considered. Seven networks were combined to form one large network. Dark gray color indicates EC gene upregulation in athero-susceptible regions of arteries compared with athero-protected regions. Seventy percent of these genes were interelated through protein biosynthetic pathways. Light gray color indicates molecules present in the data set that were not significantly differentially expressed.
